SynGO synapse annotation of Eif6
Organism: Mus musculus
Type: Gene Ontology causal activity model
Rationale: The protein co-purifies with post-synaptic densities in a purification scheme starting from juvenile mouse hippocampus, and is identified by mass spectrometry. - The protein is listed in Sup.Table S12 tab "other fractions". 19/09/2018 Pim - Protein mentioned on row 2387 of Suppl.Table.12. Experimental description: "juvenile mouse hippocampus"
Gene products: Eif6

Annotated activities:
1. activity of Eif6 [cell fractionation, mass spectrometry: PMID 25211037]
   occurs in: synapse (part of hippocampal formation) [PMID 25211037]